Text mining of the figure suggests these Homo sapiens genes: PLCD3, ADCY10, PLCE1, ADCY9, ADCY8, PLCB1, PLCG2, ADCY5, ADCY4, PLCZ1, PLCB3, ADCY3, ADCY6, PLCD4, PLCG1, ADCY2, ADCY7, SSTR5, ADCY1, PLCB2, PLCD1, PLCB4

Caption: NPY signals through the Gα subunit, while SST activates the Gβγ complex. Model illustrating the known (A, solid lines) and proposed (B, dashed lines) mechanisms of action for NPY and SST modulation of insulin release. Y1, NPY receptor; SSTR5, SST receptor; VGCC, voltage-gated calcium channel, PLC, phospholipase C; AC, adenylate cyclase; ER, endoplasmic reticulum. Our data suggest that NPY signals through a Gα- and metabolism-dependent pathway that does not modulate the Ca2+response; SST inhibits insulin release through a Gβγ- and Ca2+-dependent pathway that increases metabolism.
Paper: Neuropeptide Y and somatostatin inhibit insulin secretion through different mechanisms. Tara A. Schwetz, et al. Am J Physiol Endocrinol Metab. 2013 Jan 15;304(2):E211-E221. PMC3543566, F8
Pathway figure: NPY signals through the GA subunit, while SST activates the GBG complex
